Reaction: trans-3-Decenoyl-CoA <-> trans-Dec-2-enoyl-CoA (SABIO-RK)
Rhea Reaction: 45755 45754 45753 45752
MetaCyc Reaction: RXN-14804

Rattus norvegicus: Transposing C=C Bonds (EC 5.3.3), Acadm (P08503). Source: Intrinsic isomerase activity of medium-chain acyl-CoA dehydrogenase (PMID 15850406).
  - trans-3-Decenoyl-CoA => trans-Dec-2-enoyl-CoA; recombinant; pH 7.5, 25 °C; kcat 0.0044 ± 0.0003 s^-1, kcat/Km(trans-3-Decenoyl-CoA) 83 M^-1 s^-1, Km(trans-3-Decenoyl-CoA) 5.3e-05 ± 7e-06 M, Vmax 0.0001033 ± 6.667e-06 mol s^-1 g^-1, concentration(trans-3-Decenoyl-CoA) 0 to 5e-05 M